Transcription factor: En2 (engrailed 2)
Species: Mus musculus
Database: TRRUST v2
Content: regulatory links found by sentence-based text mining and checked by hand

Activated targets (1):
- Pax5 (paired box 5): PMID 11124114
